ZNF583 protein (gene ZNF583, UniProt A3KN44, BMDBP01682)

Organism: Bos taurus
Type: enzyme
General function: Involved in nucleic acid binding

Associated metabolites
trans-Aconitic acid; Zinc